Reaction catalysed:
- dGMP + L-aspartate + ATP = (2S)-2-amino-2'-deoxyadenylo-succinate + ADP + phosphate + 2 H(+)
Rhea reactions: dGMP + L-aspartate + ATP = (2S)-2-amino-2'-deoxyadenylo-succinate + ADP + phosphate + 2 H(+) (RHEA:67628)
Cofactors recorded on its proteins: Mg(2+) (4)
Pathways recorded on its proteins:
- Purine metabolism (4)

Swiss-Prot proteins (4 in 4 organisms):
- Acinetobacter phage SH-Ab 15497: purZ (A0A2H5BHJ6)
- Cyanophage S-2L (Cyanobacteria phage S-2L): purZ (A0A7U3TBV6)
- Salmonella phage PMBT28: purZ (A0A2L0V130)
- Vibrio phage phiVC8: purZ (G3FFN6)

This is EC 6.3.4.25, 2-amino-2'-deoxyadenylo-succinate synthase.
Class: Ligases (EC 6.-.-.-) > Forming carbon-nitrogen bonds (EC 6.3.-.-) > Other carbon--nitrogen ligases (EC 6.3.4.-)
Comments:
- The enzyme, characterized from a number of bacteriophages, participates in the biosynthesis of dZTP, which replaces dATP in the genome of these phages.
